GDI2 (GDP dissociation inhibitor 2)
Signalling relations curated in SPIKE. Organism: Homo sapiens.

Interacts with: RAB24 (IP) [PMID 20562859]; EIF6 (Y2H) [PMID 17145710, 17353931]; PAK2 (Y2H) [PMID 17145710, 17353931]; RAB2A (IP) [PMID 16189514]; RAB4A (IP) [PMID 16189514]; RAB5A (IP) [PMID 16189514]; PRKAB1 (Y2H) [PMID 17145710, 17353931]; VHL (Y2H) [PMID 17145710]; ACTN2 (IP) [PMID 16713569]; EIF1B (Y2H) [PMID 17145710]; TNFRSF14 (Y2H) [PMID 17145710, 17353931]; RAB11A (IP) [PMID 16189514]; ARF6 (Y2H) [PMID 17145710]; ACTR6 (Y2H) [PMID 17145710, 17353931]; CSH1 (Y2H) [PMID 17145710]; TRAF6 (Y2H) [PMID 17145710, 17353931]; ATG5 (Y2H) [PMID 17145710, 17353931]; SGK1 (Y2H) [PMID 17145710, 17353931]; RAB8A (IP) [PMID 16189514]; RAB9A (IP) [PMID 16189514]